Organism: Rattus norvegicus
Source: PhosphoSitePlus regulatory sites

Modified sites with a known effect (4):
- S112 phosphorylation: METRSRHsSYPAGTE | domain Bcl-2_BAD | process: apoptosis, inhibited | note: increased cell viability | PMID 33603838
- S113 phosphorylation: ETRSRHSsYPAGTEE | domain Bcl-2_BAD | function: molecular association, regulation | process: apoptosis, altered | protein binding: 14-3-3 beta (induced); Bcl-xL (disrupted) | PMID 15994315; 19344769
- S129 phosphorylation: EGMEEELsPFRGRSR | domain Bcl-2_BAD | function: molecular association, regulation | process: apoptosis, induced | protein binding: 14-3-3 zeta (disrupted) | PMID 12049737
- S137 phosphorylation: PFRGRSRsAPPNLWA | domain Bcl-2_BAD | function: activity, induced; molecular association, regulation | process: apoptosis, altered; apoptosis, inhibited | protein binding: 14-3-3 beta (induced); 14-3-3 zeta (induced); Bcl-xL (disrupted) | PMID 11493700; 12049737; 12807431; 19114643; 19344769

Protein: Bad (BCL2-associated agonist of cell death)
Protein type: Apoptosis
UniProt: O35147
